EC 2.7.1.48: uridine/cytidine kinase

Other names: uridine-cytidine kinase
Class: Transferases (EC 2.-.-.-) > Transferring phosphorus-containing groups (EC 2.7.-.-) > Phosphotransferases with an alcohol group as acceptor (EC 2.7.1.-)
Reaction catalysed:
- uridine + ATP = UMP + ADP + H(+)
- cytidine + ATP = CMP + ADP + H(+)
Rhea reactions: uridine + ATP = UMP + ADP + H(+) (RHEA:16825); cytidine + ATP = CMP + ADP + H(+) (RHEA:24674); uridine + GTP = UMP + GDP + H(+) (RHEA:27650); cytidine + GTP = CMP + GDP + H(+) (RHEA:28162)
Comments:
- The enzyme, found in prokaryotes and eukaryotes, phosphorylates both uridine and cytidine to their monophosphate forms.
- The enzyme from Escherichia coli prefers GTP to ATP.
- The human enzyme also catalyzes the phosphorylation of several cytotoxic ribonucleoside analogs. cf. EC 2.7.1.213.
Cofactors recorded on its proteins: Mg(2+) (3)
Pathways recorded on its proteins:
- Pyrimidine metabolism; CTP biosynthesis via salvage pathway; CTP from cytidine (235)
- Pyrimidine metabolism; UMP biosynthesis via salvage pathway; UMP from uridine (235)
- Pyrimidine metabolism; UMP biosynthesis via salvage pathway; UMP from uracil (3)

Swiss-Prot proteins (236 in 220 organisms):
- Aeromonas hydrophila subsp. hydrophila (strain ATCC 7966 / DSM 30187 / BCRC 13018 / CCUG 14551 / JCM 1027 / KCTC 2358 / NCIMB 9240 / NCTC 8049): udk (A0KKF8)
- Aeromonas salmonicida (strain A449): udk (A4SML3)
- Aliivibrio fischeri (strain ATCC 700601 / ES114) (Vibrio fischeri): udk (Q5E3Z9)
- Aliivibrio fischeri (strain MJ11) (Vibrio fischeri): udk (B5FG51)
- Aliivibrio salmonicida (strain LFI1238) (Vibrio salmonicida (strain LFI1238)): udk (B6EIY7)
- Alkaliphilus metalliredigens (strain QYMF): udk (A6TR08)
- Anoxybacillus flavithermus (strain DSM 21510 / WK1): udk (B7GIU0)
- Arabidopsis thaliana (Mouse-ear cress): UKL1 (Q9FKS0), UKL2 (Q9LK34), UKL3 (Q8VYB2), UKL4 (O65583), UKL5 (Q9LTY6)
- Bacillus anthracis: udk (Q81LK8)
- Bacillus anthracis (strain A0248): udk (C3P969)
- Bacillus anthracis (strain CDC 684 / NRRL 3495): udk (C3L5Y6)
- Bacillus cereus (strain 03BB102): udk (C1ESS5)
- Bacillus cereus (strain AH187): udk (B7HQD8)
- Bacillus cereus (strain AH820): udk (B7JP70)
- Bacillus cereus (strain ATCC 10987 / NRS 248): udk (Q730F4)
- Bacillus cereus (strain ATCC 14579 / DSM 31 / CCUG 7414 / JCM 2152 / NBRC 15305 / NCIMB 9373 / NCTC 2599 / NRRL B-3711): udk (Q817Z5)
- Bacillus cereus (strain B4264): udk (B7HE15)
- Bacillus cereus (strain G9842): udk (B7IYN4)
- Bacillus cereus (strain Q1): udk (B9IYE5)
- Bacillus cereus (strain ZK / E33L): udk (Q634G4)
- Bacillus cytotoxicus (strain DSM 22905 / CIP 110041 / 391-98 / NVH 391-98): udk (A7GT59)
- Bacillus licheniformis (strain ATCC 14580 / DSM 13 / JCM 2505 / CCUG 7422 / NBRC 12200 / NCIMB 9375 / NCTC 10341 / NRRL NRS-1264 / Gibson 46): udk (Q65GT3)
- Bacillus mycoides (strain KBAB4) (Bacillus weihenstephanensis): udk (A9VI01)
- Bacillus pumilus (strain SAFR-032): udk (A8FFL8)
- Bacillus subtilis (strain 168): udk (O32033)
- Bacillus thuringiensis (strain Al Hakam): udk (A0RIZ3)
- Bacillus thuringiensis subsp. konkukian (strain 97-27): udk (Q6HDE5)
- Bacillus velezensis (strain DSM 23117 / BGSC 10A6 / LMG 26770 / FZB42) (Bacillus amyloliquefaciens subsp. plantarum): udk (A7Z727)
- Beluga whale coronavirus (strain SW1) (BwCoV): ORF10 (B2BW43)
- Borrelia duttonii (strain Ly): udk (B5RLM3)
- Borrelia garinii subsp. bavariensis (strain ATCC BAA-2496 / DSM 23469 / PBi) (Borreliella bavariensis): udk (Q662Z7)
- Borrelia hermsii (strain HS1 / DAH): udk (B2S1K4)
- Borrelia recurrentis (strain A1): udk (B5RQJ8)
- Borrelia turicatae (strain 91E135): udk (A1QYG8)
- Borreliella afzelii (strain PKo) (Borrelia afzelii): udk (Q0SPE9)
- Borreliella burgdorferi (strain ATCC 35210 / DSM 4680 / CIP 102532 / B31) (Borrelia burgdorferi): udk (Q59190)
- Borreliella burgdorferi (strain ZS7) (Borrelia burgdorferi): udk (B7J0V4)
- Bos taurus (Bovine): UCK1 (Q0P5A4)
- Brevibacillus brevis (strain 47 / JCM 6285 / NBRC 100599): udk (C0ZAS6)
- Caenorhabditis elegans: B0001.4 (Q17413)
- Chlamydia pneumoniae (Chlamydophila pneumoniae): udk (Q9Z7H0)
- Chloroflexus aggregans (strain MD-66 / DSM 9485): udk (B8G8N0)
- Chloroflexus aurantiacus (strain ATCC 29364 / DSM 637 / Y-400-fl): udk (B9LED5)
- Chloroflexus aurantiacus (strain ATCC 29366 / DSM 635 / J-10-fl): udk (A9WCC8)
- Clostridium botulinum (strain 657 / Type Ba4): udk (C3L140)
- Clostridium botulinum (strain Kyoto / Type A2): udk (C1FSX6)
- Clostridium botulinum (strain Langeland / NCTC 10281 / Type F): udk (A7GGE1)
- Clostridium botulinum (strain Loch Maree / Type A3): udk (B1KXA7)
- Clostridium botulinum (strain Okra / Type B1): udk (B1IJ68)
- Clostridium novyi (strain NT): udk (A0Q140)
- Clostridium perfringens (strain 13 / Type A): udk (Q8XJI6)
- Clostridium perfringens (strain ATCC 13124 / DSM 756 / JCM 1290 / NCIMB 6125 / NCTC 8237 / Type A): udk (Q0TPI4)
- Clostridium perfringens (strain SM101 / Type A): udk (Q0SS52)
- Clostridium tetani (strain Massachusetts / E88): udk (Q896E3)
- Cronobacter sakazakii (strain ATCC BAA-894) (Enterobacter sakazakii): udk (A7MHG8)
- Danio rerio (Zebrafish) (Brachydanio rerio): uck1 (Q66I71), uck2a (Q7SYM0), uck2b (Q7ZV79)
- Deinococcus deserti (strain DSM 17065 / CIP 109153 / LMG 22923 / VCD115): udk (C1CXN1)
- Deinococcus radiodurans (strain ATCC 13939 / DSM 20539 / JCM 16871 / CCUG 27074 / LMG 4051 / NBRC 15346 / NCIMB 9279 / VKM B-1422 / R1): udk (Q9RXZ5)
- Dictyostelium discoideum (Social amoeba): udkA (Q55EL3), udkB (Q8T154), udkC (Q54R62), udkD (Q9GNF0)
- Drosophila melanogaster (Fruit fly): Uck (Q9VC99)
- Enterobacter sp. (strain 638): udk (A4WCB6)
- Erwinia tasmaniensis (strain DSM 17950 / CFBP 7177 / CIP 109463 / NCPPB 4357 / Et1/99): udk (B2VFR1)
- Escherichia coli (strain K12): udk (P0A8F4)
- Escherichia coli O157:H7: udk (P0A8F6)
- Escherichia coli O6:H1 (strain CFT073 / ATCC 700928 / UPEC): udk (P0A8F5)
- Escherichia fergusonii (strain ATCC 35469 / DSM 13698 / CCUG 18766 / IAM 14443 / JCM 21226 / LMG 7866 / NBRC 102419 / NCTC 12128 / CDC 0568-73): udk (B7LV30)
- Geobacillus kaustophilus (strain HTA426): udk (Q5KWV3)
- Geobacillus sp. (strain WCH70): udk (C5D4Y5)
- Geobacillus thermodenitrificans (strain NG80-2): udk (A4IR72)
- Haemophilus ducreyi (strain 35000HP / ATCC 700724): udk (Q7VL27)
- Haemophilus influenzae (strain 86-028NP): udk (Q4QP55)
- Haemophilus influenzae (strain ATCC 51907 / DSM 11121 / KW20 / Rd): udk (P44533)
- Haemophilus influenzae (strain PittEE): udk (A5UB17)
- Haemophilus influenzae (strain PittGG): udk (A5UFT8)
- Halalkalibacterium halodurans (strain ATCC BAA-125 / DSM 18197 / FERM 7344 / JCM 9153 / C-125) (Bacillus halodurans): udk (Q9KDD8)
- Halobacterium salinarum (strain ATCC 700922 / JCM 11081 / NRC-1) (Halobacterium halobium): udk (Q9HQC9)
- Histophilus somni (strain 129Pt) (Haemophilus somnus): udk (Q0I2Y9)
- Histophilus somni (strain 2336) (Haemophilus somnus): udk (B0UT65)
- Homo sapiens (Human): UCK1 (Q9HA47), UCK2 (Q9BZX2), UCKL1 (Q9NWZ5)
- Klebsiella pneumoniae subsp. pneumoniae (strain ATCC 700721 / MGH 78578): udk (A6TBG6)
- Klebsiella variicola (strain 342) (Klebsiella pneumoniae): udk (B5XPC8)
- Lactiplantibacillus plantarum (strain ATCC BAA-793 / NCIMB 8826 / WCFS1) (Lactobacillus plantarum): udk (Q88WR0)
- Lactobacillus helveticus (strain DPC 4571): udk (A8YU29)
- Lactobacillus johnsonii (strain CNCM I-12250 / La1 / NCC 533): udk (Q74KI9)
- Lactococcus lactis subsp. cremoris (strain MG1363): udk (A2RJB4)
- Lactococcus lactis subsp. cremoris (strain SK11): udk (Q02XK6)
- Lactococcus lactis subsp. lactis (strain IL1403) (Streptococcus lactis): udk (Q9CF21)
- Latilactobacillus sakei subsp. sakei (strain 23K) (Lactobacillus sakei subsp. sakei): udk (Q38VV6)
- Leuconostoc citreum (strain KM20): udk (B1MXP1)
- Ligilactobacillus salivarius (strain UCC118) (Lactobacillus salivarius): udk (Q1WTY6)
- Limosilactobacillus reuteri (strain DSM 20016) (Lactobacillus reuteri): udk (A5VKU8)
- Limosilactobacillus reuteri subsp. reuteri (strain JCM 1112) (Lactobacillus reuteri): udk (B2G882)
- Listeria innocua serovar 6a (strain ATCC BAA-680 / CLIP 11262): udk (Q92BL6)
- Listeria monocytogenes serotype 4a (strain HCC23): udk (B8DE13)
- Listeria monocytogenes serotype 4b (strain CLIP80459): udk (C1KVE4)
- Listeria monocytogenes serotype 4b (strain F2365): udk (Q71ZH3)
- Listeria monocytogenes serovar 1/2a (strain ATCC BAA-679 / EGD-e): udk (Q8Y727)
- Listeria welshimeri serovar 6b (strain ATCC 35897 / DSM 20650 / CCUG 15529 / CIP 8149 / NCTC 11857 / SLCC 5334 / V8): udk (A0AIU6)
- Macaca fascicularis (Crab-eating macaque) (Cynomolgus monkey): UCK1 (Q4R4K2)
- Macrococcoides caseolyticum (strain JCSC5402) (Macrococcus caseolyticus): udk (B9E6Y9)
- Mannheimia succiniciproducens (strain KCTC 0769BP / MBEL55E): udk (Q65S71)
- Mus musculus (Mouse): Uck1 (P52623), Uck2 (Q99PM9), Uckl1 (Q91YL3)
- Mycoplasmoides genitalium (strain ATCC 33530 / DSM 19775 / NCTC 10195 / G37) (Mycoplasma genitalium): udk (P47622)
- Mycoplasmoides pneumoniae (strain ATCC 29342 / M129 / Subtype 1) (Mycoplasma pneumoniae): udk (P75217)
- Oceanobacillus iheyensis (strain DSM 14371 / CIP 107618 / JCM 11309 / KCTC 3954 / HTE831): udk (Q8EPT5)
- Pasteurella multocida (strain Pm70): udk (Q9CM85)
- Pectobacterium atrosepticum (strain SCRI 1043 / ATCC BAA-672) (Erwinia carotovora subsp. atroseptica): udk (Q6D7B4)
- Pectobacterium carotovorum subsp. carotovorum (strain PC1): udk (C6DCI6)
- Photorhabdus laumondii subsp. laumondii (strain DSM 15139 / CIP 105565 / TT01) (Photorhabdus luminescens subsp. laumondii): udk (Q7N6J4)
- Proteus mirabilis (strain HI4320): udk (B4ESY8)
- Psychromonas ingrahamii (strain DSM 17664 / CCUG 51855 / 37): udk (A1SUY9)
- Rattus norvegicus (Rat): Uck2 (Q9QYG8)
- Saccharomyces cerevisiae (strain ATCC 204508 / S288c) (Baker's yeast): DAS2 (Q12084), URK1 (P27515)
- Salmonella agona (strain SL483): udk (B5EXV0)
- Salmonella choleraesuis (strain SC-B67): udk (Q57MN1)
- Salmonella dublin (strain CT_02021853): udk (B5FMU1)
- Salmonella enteritidis PT4 (strain P125109): udk (B5R0B5)
- Salmonella gallinarum (strain 287/91 / NCTC 13346): udk (B5RBW3)
- Salmonella heidelberg (strain SL476): udk (B4T9T4)
- Salmonella newport (strain SL254): udk (B4SXV3)
- Salmonella paratyphi A (strain AKU_12601): udk (B5BF73)
- Salmonella paratyphi A (strain ATCC 9150 / SARB42): udk (Q5PDX6)
- Salmonella paratyphi B (strain ATCC BAA-1250 / SPB7): udk (A9N7M0)
- Salmonella paratyphi C (strain RKS4594): udk (C0Q1G0)
- Salmonella schwarzengrund (strain CVM19633): udk (B4TNH9)
- Salmonella typhi: udk (P67409)
- Salmonella typhimurium (strain LT2 / SGSC1412 / ATCC 700720): udk (P67408)
- Schizosaccharomyces pombe (strain 972 / ATCC 24843) (Fission yeast): urk1 (O74427), SPAC227.14 (Q9UTC5)
- Serratia proteamaculans (strain 568): udk (A8GC40)
- Shewanella amazonensis (strain ATCC BAA-1098 / SB2B): udk (A1S796)
- Shewanella baltica (strain OS155 / ATCC BAA-1091): udk (A3D5E3)
- Shewanella baltica (strain OS185): udk (A6WP54)
- Shewanella baltica (strain OS195): udk (A9L4F4)
- Shewanella baltica (strain OS223): udk (B8E960)
- Shewanella denitrificans (strain OS217 / ATCC BAA-1090 / DSM 15013): udk (Q12MJ0)
- Shewanella frigidimarina (strain NCIMB 400): udk (Q081H5)
- Shewanella halifaxensis (strain HAW-EB4): udk (B0TJ03)
- Shewanella oneidensis (strain ATCC 700550 / JCM 31522 / CIP 106686 / LMG 19005 / NCIMB 14063 / MR-1): udk (Q8EDX4)
- Shewanella pealeana (strain ATCC 700345 / ANG-SQ1): udk (A8H3V4)
- Shewanella piezotolerans (strain WP3 / JCM 13877): udk (B8CPI6)
- Shewanella putrefaciens (strain CN-32 / ATCC BAA-453): udk (A4Y7K6)
- Shewanella sp. (strain ANA-3): udk (A0KW26)
- Shewanella sp. (strain MR-4): udk (Q0HJN4)
- Shewanella sp. (strain MR-7): udk (Q0HVY0)
- Shewanella sp. (strain W3-18-1): udk (A1RIY2)
- Shigella flexneri: udk (P0A8F7)
- Sodalis glossinidius (strain morsitans): udk (Q2NUC7)
- Staphylococcus aureus (strain COL): udk (Q5HFF1)
- Staphylococcus aureus (strain JH1): udk (A6U280)
- Staphylococcus aureus (strain JH9): udk (A5ITD6)
- Staphylococcus aureus (strain MRSA252): udk (Q6GG92)
- Staphylococcus aureus (strain MSSA476): udk (Q6G8V8)
- Staphylococcus aureus (strain MW2): udk (P67412)
- Staphylococcus aureus (strain Mu3 / ATCC 700698): udk (A7X320)
- Staphylococcus aureus (strain Mu50 / ATCC 700699): udk (P67410)
- Staphylococcus aureus (strain N315): udk (P67411)
- Staphylococcus aureus (strain NCTC 8325 / PS 47): udk (Q2FXW6)
- Staphylococcus aureus (strain Newman): udk (A6QHF2)
- Staphylococcus aureus (strain USA300 / TCH1516): udk (A8Z4E9)
- Staphylococcus aureus (strain USA300): udk (Q2FGB5)
- Staphylococcus aureus (strain bovine RF122 / ET3-1): udk (Q2YT67)
- Staphylococcus carnosus (strain TM300): udk (B9DNJ4)
- Staphylococcus epidermidis (strain ATCC 12228 / FDA PCI 1200): udk (Q8CSB2)
- Staphylococcus epidermidis (strain ATCC 35984 / DSM 28319 / BCRC 17069 / CCUG 31568 / BM 3577 / RP62A): udk (Q5HNT9)
- Staphylococcus haemolyticus (strain JCSC1435): udk (Q4L6V8)
- Staphylococcus saprophyticus subsp. saprophyticus (strain ATCC 15305 / DSM 20229 / NCIMB 8711 / NCTC 7292 / S-41): udk (Q49Y49)
- Streptococcus agalactiae serotype III (strain NEM316): udk (Q8E5Y5)
- Streptococcus agalactiae serotype Ia (strain ATCC 27591 / A909 / CDC SS700): udk (Q3K1N1)
- Streptococcus agalactiae serotype V (strain ATCC BAA-611 / 2603 V/R): udk (Q8E0A8)
- Streptococcus equi subsp. equi (strain 4047): udk (C0M9M0)
- Streptococcus equi subsp. zooepidemicus (strain H70): udk (C0MCM8)
- Streptococcus equi subsp. zooepidemicus (strain MGCS10565): udk (B4U220)
- Streptococcus gordonii (strain Challis / ATCC 35105 / BCRC 15272 / CH1 / DL1 / V288): udk (A8AWT2)
- Streptococcus mutans serotype c (strain ATCC 700610 / UA159): udk (Q8DTG1)
- Streptococcus pneumoniae (strain 70585): udk (C1C7H7)
- Streptococcus pneumoniae (strain ATCC 700669 / Spain 23F-1): udk (B8ZQ77)
- Streptococcus pneumoniae (strain ATCC BAA-255 / R6): udk (P67414)
- Streptococcus pneumoniae (strain CGSP14): udk (B2IPS2)
- Streptococcus pneumoniae (strain Hungary19A-6): udk (B1IC10)
- Streptococcus pneumoniae (strain JJA): udk (C1CEH1)
- Streptococcus pneumoniae (strain P1031): udk (C1CKV4)
- Streptococcus pneumoniae (strain Taiwan19F-14): udk (C1CR90)
- Streptococcus pneumoniae serotype 19F (strain G54): udk (B5E4U6)
- Streptococcus pneumoniae serotype 2 (strain D39 / NCTC 7466): udk (Q04KA9)
- Streptococcus pneumoniae serotype 4 (strain ATCC BAA-334 / TIGR4): udk (P67413)
- Streptococcus pyogenes serotype M1: udk (P67415)
- Streptococcus pyogenes serotype M18 (strain MGAS8232): udk (Q8P0F8)
- Streptococcus pyogenes serotype M3 (strain ATCC BAA-595 / MGAS315): udk (P0DH36)
- Streptococcus pyogenes serotype M3 (strain SSI-1): udk (P0DH37)
- Streptococcus pyogenes serotype M49 (strain NZ131): udk (B5XM21)
- Streptococcus pyogenes serotype M5 (strain Manfredo): udk (A2RDZ9)
- Streptococcus pyogenes serotype M6 (strain ATCC BAA-946 / MGAS10394): udk (Q5XBI8)
- Streptococcus thermophilus (strain ATCC BAA-250 / LMG 18311): udk (Q5M3V0)
- Streptococcus thermophilus (strain ATCC BAA-491 / LMD-9): udk (Q03K46)
- Streptococcus thermophilus (strain CNRZ 1066): udk (Q5LZ98)
- Streptococcus uberis (strain ATCC BAA-854 / 0140J): udk (B9DSN2)
- Thermus thermophilus (strain ATCC 27634 / DSM 579 / HB8): udk (Q5SKR5)
- Thermus thermophilus (strain ATCC BAA-163 / DSM 7039 / HB27): udk (Q72L53)
- Tolumonas auensis (strain DSM 9187 / NBRC 110442 / TA 4): udk (C4LEX3)
- Ureaplasma parvum serovar 3 (strain ATCC 27815 / 27 / NCTC 11736): udk (B1AIX1)
- Ureaplasma parvum serovar 3 (strain ATCC 700970): udk (Q9PQF9)
- Ureaplasma urealyticum serovar 10 (strain ATCC 33699 / Western): udk (B5ZBE2)
- Vibrio atlanticus (strain LGP32) (Vibrio splendidus (strain Mel32)): udk (B7VLX0)
- Vibrio campbellii (strain ATCC BAA-1116): udk (A7MVE7)
- Vibrio cholerae serotype O1 (strain ATCC 39315 / El Tor Inaba N16961): udk (Q9KT67)
- Vibrio parahaemolyticus serotype O3:K6 (strain RIMD 2210633): udk (Q87N09)
- Vibrio vulnificus (strain CMCP6): udk (Q8D8F4)
- Vibrio vulnificus (strain YJ016): udk (Q7MM12)
- Xenopus laevis (African clawed frog): uck1-a (Q6PA79), uck1-b (Q6GPD9)
- Xenopus tropicalis (Western clawed frog) (Silurana tropicalis): uck2 (B1H116)
- Yersinia enterocolitica serotype O:8 / biotype 1B (strain NCTC 13174 / 8081): udk (A1JTX4)
- Yersinia pestis: udk (Q8ZFZ9)
- Yersinia pestis (strain Pestoides F): udk (A4TKM7)
- Yersinia pestis bv. Antiqua (strain Angola): udk (A9R2M5)
- Yersinia pestis bv. Antiqua (strain Antiqua): udk (Q1C9T6)
- Yersinia pestis bv. Antiqua (strain Nepal516): udk (Q1CGU6)
- Yersinia pseudotuberculosis serotype I (strain IP32953): udk (Q66C70)
- Yersinia pseudotuberculosis serotype IB (strain PB1/+): udk (B2JZK5)
- Yersinia pseudotuberculosis serotype O:1b (strain IP 31758): udk (A7FJJ4)
- Yersinia pseudotuberculosis serotype O:3 (strain YPIII): udk (B1JPY6)
